Pathway figure: Immunometabolic targets of steroid hormones
Paper: Steroid hormone regulation of immunometabolism and inflammation. Ley Cody Smith, et al. Front Immunol. 2025;16(NA). PMC12483911, F1

Caption: Immunometabolic targets of steroid hormones. Activated cells (e.g., pro-inflammatory macrophages, Th1, Th17, CD8+ T cells, and stimulated dendritic cells) preferentially rely on glycolysis and exhibit dysregulation of the TCA cycle. This rapidly generates glycolytic intermediates that can be used for cell proliferation and production of ROS and inflammatory mediators. On the other hand, immunomodulatory cells (e.g., anti-inflammatory macrophages, Tregs, Th2 cells, and myeloid-derived suppressor cells [MDSCs]), tissue resident cells (e.g., macrophages and osteoclasts), and unstimulated dendritic cells, are long-lived and rely on the more efficient oxidative phosphorylation pathway to satisfy their energy requirements. Key mediators (e.g., hypoxia-inducible factor 1-alpha [HIF-1α], receptor activator of nuclear factor-κB ligand [RANKL], mechanistic target of rapamycin [mTOR], interleukin [IL]-4, and IL-10) that are known to be activated by inflammatory stimuli (e.g., bisphenol-F [BPF], lipopolysaccharide [LPS], and ovalbumin [OVA]) and/or modulated by steroid hormones are depicted in yellow, and the immunometabolic pathways they target are shown in blue. Of note, some steroid hormones exhibit dichotomous regulation driven by cell type-, microenvironment-, and concentration-dependent mechanisms as described in the review. GC, glucocorticoids; E, estrogens; A, androgens; P, progestogens; FAO, fatty acid oxidation. Created in BioRender. Smith, C. (2025) https://BioRender.com/su4w0te
